N-(7'-carboxy-7'-demethylgeranyl)-L-glutamate + 2-oxoglutarate + O2 = isodomoate A + succinate + CO2 + H2O
Rhea reaction RHEA:68172

Left side:
- N-(7'-carboxy-7'-demethylgeranyl)-L-glutamate [N-(7'-carboxy-7'-demethylgeranyl)-L-glutamate(2−)]: CHEBI:172366; formula C15H21NO6, charge -2; SMILES C/C(=C\C[NH2+][C@@H](CCC(=O)[O-])C(=O)[O-])CC/C=C(\C)C(=O)[O-]
- 2-oxoglutarate [2-oxoglutarate(2−)]: CHEBI:16810; formula C5H4O5, charge -2; SMILES O=C([O-])CCC(=O)C(=O)[O-]
- O2 [dioxygen]: CHEBI:15379; formula O2, charge 0; SMILES O=O
Right side:
- isodomoate A [isodomoate A(2−)]: CHEBI:172367; formula C15H19NO6, charge -2; SMILES C/C(=C/C/C=C(\C)C(=O)[O-])[C@H]1C[NH2+][C@H](C(=O)[O-])[C@H]1CC(=O)[O-]
- succinate [succinate(2−)]: CHEBI:30031; formula C4H4O4, charge -2; SMILES O=C([O-])CCC(=O)[O-]
- CO2 [carbon dioxide]: CHEBI:16526; formula CO2, charge 0; SMILES O=C=O
- H2O [water]: CHEBI:15377; formula H2O, charge 0; SMILES O
Reaction SMILES (left to right): C/C(=C\C[NH2+][C@@H](CCC(=O)[O-])C(=O)[O-])CC/C=C(\C)C(=O)[O-].O=C([O-])CCC(=O)C(=O)[O-].O=O>>C/C(=C/C/C=C(\C)C(=O)[O-])[C@H]1C[NH2+][C@H](C(=O)[O-])[C@H]1CC(=O)[O-].O=C([O-])CCC(=O)[O-].O=C=O.[H]O[H]
Status: approved, chemically balanced.
Cross-references: MetaCyc RXN-20871

Enzymes curated in Swiss-Prot (1 proteins, 1 organisms):
- Pseudo-nitzschia multiseries (Marine planktonic diatom) (Nitzschia pungens f. multiseries): dabC, Alpha-ketoglutarate dependent kainoid synthase (A0A386KZ95; physiological direction left-to-right; experimental; PMID:30262498)

Literature: PMID:30262498
